L-histidine biosynthesis in Pseudomonas syringae pv. tomato (strain ATCC BAA-871 / DC3000)

Class: Amino-acid biosynthesis

Sub-pathway: L-histidine from 5-phospho-alpha-D-ribose 1-diphosphate
Step 1 of 9: ATP phosphoribosyltransferase, gene hisG (PSPTO_4439), UniProt Q87WV4, EC 2.4.2.17
  1-(5-phospho-beta-D-ribosyl)-ATP + diphosphate = 5-phospho-alpha-D-ribose 1-diphosphate + ATP [RHEA:18473]
  Location: Cytoplasm
  Function: Catalyzes the condensation of ATP and 5-phosphoribose 1-diphosphate to form N'-(5'-phosphoribosyl)-ATP (PR-ATP). Has a crucial role in the pathway because the rate of histidine biosynthesis seems to be controlled primarily by regulation of HisG enzymatic activity.
  Evidence for the pathway: by sequence model
Step 1 of 9: ATP phosphoribosyltransferase regulatory subunit, gene hisZ (PSPTO_4938), UniProt Q87VJ8
  Location: Cytoplasm
  Function: Required for the first step of histidine biosynthesis. May allow the feedback regulation of ATP phosphoribosyltransferase activity by histidine.
  Evidence for the pathway: by sequence model
Step 2 of 9: Phosphoribosyl-ATP pyrophosphatase, gene hisE (PSPTO_5154), UniProt Q87UY8, EC 3.6.1.31
  1-(5-phospho-beta-D-ribosyl)-ATP + H2O = 1-(5-phospho-beta-D-ribosyl)-5'-AMP + diphosphate + H(+) [RHEA:22828]
  Location: Cytoplasm
  Evidence for the pathway: by sequence model
Step 3 of 9: Phosphoribosyl-AMP cyclohydrolase, gene hisI (PSPTO_5153), UniProt Q87UY9, EC 3.5.4.19
  1-(5-phospho-beta-D-ribosyl)-5'-AMP + H2O = 1-(5-phospho-beta-D-ribosyl)-5-[(5-phospho-beta-D-ribosylamino)methylideneamino]imidazole-4-carboxamide [RHEA:20049]
  Cofactors: Mg(2+), Zn(2+)
  Location: Cytoplasm
  Function: Catalyzes the hydrolysis of the adenine ring of phosphoribosyl-AMP.
  Evidence for the pathway: by sequence model
Step 4 of 9: 1-(5-phosphoribosyl)-5-[(5-phosphoribosylamino)methylideneamino] imidazole-4-carboxamide isomerase, gene hisA (PSPTO_5335), UniProt Q87UG3, EC 5.3.1.16
  1-(5-phospho-beta-D-ribosyl)-5-[(5-phospho-beta-D-ribosylamino)methylideneamino]imidazole-4-carboxamide = 5-[(5-phospho-1-deoxy-D-ribulos-1-ylimino)methylamino]-1-(5-phospho-beta-D-ribosyl)imidazole-4-carboxamide [RHEA:15469]
  Location: Cytoplasm
  Evidence for the pathway: by sequence model
Step 5 of 9: Imidazole glycerol phosphate synthase subunit HisF, gene hisF (PSPTO_5334), UniProt Q87UG4, EC 4.3.2.10
  5-[(5-phospho-1-deoxy-D-ribulos-1-ylimino)methylamino]-1-(5-phospho-beta-D-ribosyl)imidazole-4-carboxamide + L-glutamine = D-erythro-1-(imidazol-4-yl)glycerol 3-phosphate + 5-amino-1-(5-phospho-beta-D-ribosyl)imidazole-4-carboxamide + L-glutamate + H(+) [RHEA:24793]
  Location: Cytoplasm
  Function: IGPS catalyzes the conversion of PRFAR and glutamine to IGP, AICAR and glutamate. The HisF subunit catalyzes the cyclization activity that produces IGP and AICAR from PRFAR using the ammonia provided by the HisH subunit.
  Evidence for the pathway: by sequence model
Step 5 of 9: Imidazole glycerol phosphate synthase subunit HisH, gene hisH (PSPTO_5337), UniProt Q87UG1, EC 4.3.2.10, 3.5.1.2
  5-[(5-phospho-1-deoxy-D-ribulos-1-ylimino)methylamino]-1-(5-phospho-beta-D-ribosyl)imidazole-4-carboxamide + L-glutamine = D-erythro-1-(imidazol-4-yl)glycerol 3-phosphate + 5-amino-1-(5-phospho-beta-D-ribosyl)imidazole-4-carboxamide + L-glutamate + H(+) [RHEA:24793]
  L-glutamine + H2O = L-glutamate + NH4(+) [RHEA:15889]
  Location: Cytoplasm
  Evidence for the pathway: by sequence model
Step 6 of 9: Imidazoleglycerol-phosphate dehydratase, gene hisB (PSPTO_5338), UniProt Q87UG0, EC 4.2.1.19
  D-erythro-1-(imidazol-4-yl)glycerol 3-phosphate = 3-(imidazol-4-yl)-2-oxopropyl phosphate + H2O [RHEA:11040]
  Location: Cytoplasm
  Evidence for the pathway: by sequence model
Step 7 of 9: Histidinol-phosphate aminotransferase, gene hisC (PSPTO_4437), UniProt Q87WV6, EC 2.6.1.9
  L-histidinol phosphate + 2-oxoglutarate = 3-(imidazol-4-yl)-2-oxopropyl phosphate + L-glutamate [RHEA:23744]
  Cofactors: pyridoxal 5'-phosphate
  Evidence for the pathway: by sequence model
Step 9 of 9: Histidinol dehydrogenase, gene hisD (PSPTO_4438), UniProt Q87WV5, EC 1.1.1.23
  L-histidinol + 2 NAD(+) + H2O = L-histidine + 2 NADH + 3 H(+) [RHEA:20641]
  Cofactors: Zn(2+)
  Function: Catalyzes the sequential NAD-dependent oxidations of L-histidinol to L-histidinaldehyde and then to L-histidine.
  Evidence for the pathway: by sequence model
